Organism: Homo sapiens
Source: PhosphoSitePlus regulatory sites

Modified sites with a known effect (1):
- S208 phosphorylation: PASTPTYsPAPTQPA | function: molecular association, regulation | process: cell cycle regulation | protein binding: RAD21 (induced) | PMID 20171170

Protein: CC2D1A (coiled-coil and C2 domain containing 1A)
Protein type: Transcription factor
UniProt: Q6P1N0
